Caption: The proposed metabolic pathway of albendazole (ABZ) in H. contortus juvenile stages.
Paper: UDP-Glycosyltransferases and Albendazole Metabolism in the Juvenile Stages of Haemonchus contortus. Pavlína Kellerová, et al. Front Physiol. 2020;11:594116. PMC7726322, F5
Pathway figure: Proposed metabolic pathway of albendazole (ABZ) in H
